Pathway figure: Active glycolytic metabolism in CD133(+) hepatocellular cancer stem cells: regulation by MIR-122
Paper: Active glycolytic metabolism in CD133(+) hepatocellular cancer stem cells: regulation by MIR-122. Kyoungsub Song, et al. Oncotarget. 2015 Dec 1;6(38):40822-40835. PMC4747371, F6

Caption: The CD133+ cells show glycolytic phenotype, while the CD133− cells show increased mitochondrial oxidative phosphorylation. The distinct metabolic phenotypes of CD133+ cells and CD133− cells are regulated by miR-122 and its direct target, PDK4. Whereas the CD133+ cells show low level of miR-122 which leads to increased expression of PDK4, the CD133− cells have high level of miR-122 which leads to reduced expression of PDK4. PDK4 is known to suppress mitochondrial OXPHOS through inactivation of PDH, leading to preferential use of pyruvate and generation of lactate. Our findings in this study demonstrate that MiR-122 mimic inhibits glycolysis and spheroid formation by targeting PDK4. Additionally, we show that extracellular glucose and lactic acid can alter CD133 expression and stemness characteristics. Thus, glycolytic phenotypes regulated by miR-122/PDK4 may play an important role in the stemness characteristic of CD133 (+) CSCs. Red arrows indicated active metabolic pathway in specific cell types.
